Reaction: C50 Medium chaing length phenyl Polyhydroxyalkanoate (MNXM1092048) + H2O (WATER) = Pre existent Polyhydroxyalkanoate granule (MNXM1092425) + 3 Hydroxy 5 phenylpentanoic acic (MNXM1092463)
Not balanced or not checked.
Compounds:
- C50 Medium chaing length phenyl Polyhydroxyalkanoate (MNXM1092048; biggM:C50pPHA)
- H2O (WATER; mnx:WATER), H2O, charge 0, SMILES [H]O[H]
- Pre existent Polyhydroxyalkanoate granule (MNXM1092425; biggM:PHAg)
- 3 Hydroxy 5 phenylpentanoic acic (MNXM1092463; biggM:R_3hppta)

The same reaction in each source database:
- BiGG: H+ + Pre existent Polyhydroxyalkanoate granule + 3 Hydroxy 5 phenylpentanoic acic = H2O H2O + C50 Medium chaing length phenyl Polyhydroxyalkanoate

Names: Poly 3 hydroxyalkanoate depolymerase Phenyl C50

Source identifiers: BiGG PHADPCP50
MetaNetX MNXR160599
